Regulog: PurR - Streptococcaceae
Species: Streptococcaceae
Database: RegPrecise 3
Biological process: Purine metabolism
Effector: 5-phosphoribosyl 1-pyrophosphate
Regulator family: PurR
Regulator type: Transcription factor
Regulation mode: repressor
Genomes: Streptococcus pyogenes M1 GAS (11 genes); Streptococcus pneumoniae TIGR4 (13 genes); Streptococcus agalactiae 2603V/R (11 genes); Streptococcus mutans UA159 (14 genes); Streptococcus uberis 0140J (12 genes); Lactococcus lactis subsp. cremoris SK11 (21 genes); Lactococcus lactis subsp. lactis Il1403 (22 genes); Streptococcus thermophilus CNRZ1066 (10 genes); Streptococcus mitis B6 (13 genes); Streptococcus sanguinis SK36 (13 genes); Streptococcus suis 05ZYH33 (12 genes); Streptococcus gordonii str. Challis substr. CH1 (14 genes); Streptococcus dysgalactiae subsp. equisimilis GGS_124 (12 genes); Streptococcus equi subsp. zooepidemicus MGCS10565 (12 genes); Streptococcus gallolyticus UCN34 (15 genes)
Most common sites: AAAAACGAACATT, ATTTCCGAACAAT, ATTTCCGAACGTT, ATTTCCGAACATT, AAAAGCGAACGTT, AATACCGAACAAT

Regulated gene orthologs, most conserved first:
- purC (Phosphoribosylaminoimidazole-succinocarboxamide synthase (EC 6.3.2.6)): 15 of 15 genomes (SPy0024, SP_0044, SAG0024, SMU.29, SUB0025, LACR_1622, L177350, str0030, smi_0066, SSA_0028, SSU05_0026, SGO_0034, SDEG_0043, Sez_0023, GALLO_0025)
- purL (Phosphoribosylformylglycinamidine synthase, synthetase subunit (EC 6.3.5.3) / Phosphoribosylformylglycinamidine synthase, glutamine amidotransferase subunit (EC 6.3.5.3)): 15 of 15 genomes (SPy0025, SP_0045, SAG0025, SMU.30, SUB0026, LACR_1619, L173921, str0031, smi_0067, SSA_0030, SSU05_0027, SGO_0035, SDEG_0044, Sez_0024, GALLO_0026)
- purF (Amidophosphoribosyltransferase (EC 2.4.2.14)): 15 of 15 genomes (SPy0026, SP_0046, SAG0026, SMU.32, SUB0027, LACR_1618, L171350, str0032, smi_0068, SSA_0031, SSU05_0028, SGO_0036, SDEG_0045, Sez_0025, GALLO_0027)
- purM (Phosphoribosylformylglycinamidine cyclo-ligase (EC 6.3.3.1)): 15 of 15 genomes (SPy0027, SP_0047, SAG0027, SMU.34, SUB0028, LACR_1611, L165202, str0033, smi_0069, SSA_0032, SSU05_0029, SGO_0037, SDEG_0046, Sez_0026, GALLO_0028)
- purN (Phosphoribosylglycinamide formyltransferase (EC 2.1.2.2)): 15 of 15 genomes (SPy0028, SP_0048, SAG0028, SMU.35, SUB0029, LACR_1610, L164626, str0034, smi_0070, SSA_0033, SSU05_0030, SGO_0038, SDEG_0047, Sez_0027, GALLO_0029)
- purD (Phosphoribosylamine--glycine ligase (EC 6.3.4.13)): 15 of 15 genomes (SPy0032, SP_0051, SAG0043, SMU.48, SUB0053, LACR_1601, L153005, str0040, smi_0073, SSA_0037, SSU05_0033, SGO_2092, SDEG_0051, Sez_0030, GALLO_0032)
- purE (Phosphoribosylaminoimidazole carboxylase catalytic subunit (EC 4.1.1.21)): 14 of 15 genomes (SPy0033, SP_0053, SAG0044, SMU.50, SUB0054, LACR_1599, L152487, str0041, smi_0074, SSA_0039, SSU05_0034, SGO_2090, Sez_0031, GALLO_0034)
- purK (Phosphoribosylaminoimidazole carboxylase ATPase subunit (EC 4.1.1.21)): 14 of 15 genomes (SPy0034, SP_0054, SAG0045, SMU.51, SUB0055, LACR_1598, L151330, str0042, smi_0075, SSA_0040, SSU05_0035, SGO_2089, Sez_0032, GALLO_0035)
- purH (IMP cyclohydrolase (EC 3.5.4.10) / Phosphoribosylaminoimidazolecarboxamide formyltransferase (EC 2.1.2.3)): 14 of 15 genomes (SP_0050, SAG0030, SMU.37, SUB0030, LACR_1605, L158710, str0035, smi_0072, SSA_0035, SSU05_0032, SGO_0040, SDEG_0049, Sez_0028, GALLO_0031)
- fhs (Formate--tetrahydrofolate ligase (EC 6.3.4.3)): 13 of 15 genomes (SPy1213, SP_1229, SMU.1073, LACR_1007, L159505, str0791, smi_1192, SSA_1200, SSU05_0690, SGO_1210, SDEG_1033, Sez_0945, GALLO_1115)
- guaC (GMP reductase (EC 1.7.1.7)): 12 of 15 genomes (SPy1135, SP_1249, SAG1087, SUB0865, LACR_1256, L158186, smi_1212, SSU05_0815, SGO_1159, SDEG_0894, Sez_1036, GALLO_1025)
- purR (Purine metabolism transcriptional regulator PurR, PurR family): 8 of 15 genomes (SUB1636, LACR_2590, L134453, SSA_2114, SGO_0202, SDEG_1941, Sez_0264, GALLO_2000)
- pbuO (Guanine/hypoxanthine permease): 6 of 15 genomes (SPy1736, SUB1480, LACR_1894, L171588, SDEG_1804, GALLO_0354)
- purA (Adenylosuccinate synthetase (EC 6.3.4.4)): 3 of 15 genomes (L12179, smi_0022, SSA_2185)
- ykjJ (Teicoplanin resistance protein, predicted): 2 of 15 genomes (SP_0049, SDEG_0048)
- SAG0029 (Acetyltransferase, GNAT family): 2 of 15 genomes (SAG0029, GALLO_0030)
- carB2 (Carbamoyl-phosphate synthase large subunit (EC 6.3.5.5) paralog): 2 of 15 genomes (SMU.49, SGO_2091)
- folD (Methylenetetrahydrofolate dehydrogenase (NADP+) (EC 1.5.1.5) / Methenyltetrahydrofolate cyclohydrolase (EC 3.5.4.9)): 2 of 15 genomes (LACR_0921, L76582)
- glyA (Serine hydroxymethyltransferase (EC 2.1.2.1)): 2 of 15 genomes (LACR_0617, L0082)
- bmpA (Predicted nucleoside ABC transporter, substrate-binding protein): 2 of 15 genomes (LACR_1527, L61620)
- ppa (Manganese-dependent inorganic pyrophosphatase (EC 3.6.1.1)): 2 of 15 genomes (LACR_1998, L62663)
- hprT (Hypoxanthine-guanine phosphoribosyltransferase (EC 2.4.2.8)): 2 of 15 genomes (LACR_1606, L160442)
- purS (Phosphoribosylformylglycinamidine synthase, PurS subunit (EC 6.3.5.3)): 2 of 15 genomes (LACR_1621, L177031)
- SP_0052 (Hypothetical protein): 1 of 15 genomes (SP_0052)
- SMU.33 (Hypothetical protein): 1 of 15 genomes (SMU.33)
- SMU.36 (Hypothetical protein): 1 of 15 genomes (SMU.36)
- fusA (Translation elongation factor G): 1 of 15 genomes (L0368)
- purQ (Phosphoribosylformylglycinamidine synthase, glutamine amidotransferase subunit (EC 6.3.5.3)): 1 of 15 genomes (L176360)
- smi_0071 (Acetyltransferase, putative): 1 of 15 genomes (smi_0071)
- SSA_0034 (Hypothetical protein): 1 of 15 genomes (SSA_0034)
- SGO_0039 (Hypothetical protein): 1 of 15 genomes (SGO_0039)
- GALLO_0033 (Hypothetical protein): 1 of 15 genomes (GALLO_0033)
